5-Oxoavermectin ''1a'' aglycone (cpd08775) in ModelSEED biochemistry

formula C34H46O8, charge 0, mass 582.0; SMILES CCC(C)[C@H]1O[C@]2(C=C[C@@H]1C)C[C@@H]1C[C@@H](C/C=C(\C)[C@@H](O)[C@@H](C)/C=C/C=C3\CO[C@@H]4C(=O)C(C)=C[C@@H](C(=O)O1)[C@]34O)O2; InChIKey ZSPNNRIPLTXTIF-ZJHNFQRCSA-N

KEGG C11978

Formed in:
- NADPH + O2 + 6,8a-Seco-6,8a-deoxy-5-oxoavermectin ''1a'' aglycone => H2O + NADP + H+ + 5-Oxoavermectin ''1a'' aglycone (rxn04328, EC 1.14.-.-)
Consumed in:
- NADPH + H+ + 5-Oxoavermectin ''1a'' aglycone <=> NADP + Avermectin B1a aglycone (rxn04334)